Erap1: innate immunity interactions
Curated in InnateDB. Organism: Mus musculus.

Erap1 interacts with Irf8 (physical association; Erap1 dna). chromatin immunoprecipitation array, macrophage, ascites, PMID 21731497